# epothilone polyketide synthase C
KEGG ortholog K16396
Symbol: epoC

[Pathways]
  Type I polyketide structures (map01052)
